MNXR95624: Glucuronidated compound transport

Reaction: 3alpha-hydroxyetiocholan-17-one 3-O-(beta-D-glucuronate) [side 1] = 3alpha-hydroxyetiocholan-17-one 3-O-(beta-D-glucuronate) [side 2]
Mass and charge balanced. Transport between compartments.
Compounds:
- 3alpha-hydroxyetiocholan-17-one 3-O-(beta-D-glucuronate) (MNXM1103691; chebi:178197), C25H37O8, charge -1, SMILES C[C@]12CC[C@@H](O[C@@H]3O[C@H](C(=O)[O-])[C@@H](O)[C@H](O)[C@H]3O)C[C@H]1CC[C@@H]1[C@@H]2CC[C@]2(C)C(=O)CC[C@@H]12

The same reaction in each source database:
- BiGG AHANDROSTANGLCtr (Glucuronidated compound transport): Etiocholan-3alpha-ol-17-one 3-glucuronide [endoplasmic reticulum] = Etiocholan-3alpha-ol-17-one 3-glucuronide [cytosol]
- BiGG EX_ahandrostanglc_e (Etiocholan-3alpha-ol-17-one 3-glucuronide exchange): Etiocholan-3alpha-ol-17-one 3-glucuronide [model boundary] = Etiocholan-3alpha-ol-17-one 3-glucuronide [extracellular]
- VMH AHANDROSTANGLCtr: 3alpha-hydroxy-5beta-androstan-17-one 3-glucosiduronic acid [cytosol] => 3alpha-hydroxy-5beta-androstan-17-one 3-glucosiduronic acid [endoplasmic reticulum]
